Target: SLC22A3
Organism: Homo sapiens
Identifier: O75751
Protein name: Solute carrier family 22 member 3

Regulation collected from pathway and interaction resources:
AR (Androgen receptor) regulates transcription of SLC22A3 [HTRIdb; PMID 20610535]
FOXP3 (Forkhead box protein P3) regulates transcription of SLC22A3 [HTRIdb; PMID 20554955]
KLF8 (Krueppel-like factor 8) induces transcription of SLC22A3 [TRRUST, DoRothEA confidence D; PMID 17671186]
Binding partners, no direction known: ABL1 [DOMINO, SPIKE; PMID 17474147]; NANOGP1 [KEGG]; NANOGP8 [KEGG]; NCK1 [DOMINO, SPIKE; PMID 17474147]; SOX2 [KEGG]

Intercellular roles and location: cell surface, extracellular, intracellular, plasma membrane, receptor, transmembrane, transporter